Bifunctional shikimate kinase/3-dehydroquinate synthase (gene AROB, UniProt Q8G5X4, HMDBP12861)

Organism: Bifidobacterium longum NCC2705
EC: 2.7.1.71, 4.2.3.4
Domains: SKI (PF01202), DHQ_synthase (PF01761)

Associated metabolites:
D-Erythrose

Pathways:
Biosynthesis of amino acids (map01230); Biosynthesis of secondary metabolites (map01110); chorismate biosynthesis; Phenylalanine, tyrosine and tryptophan biosynthesis (map00400)

Gene Ontology:
Biological process: cellular amino acid biosynthetic process; aromatic amino acid family biosynthetic process; chorismate biosynthetic process
Cellular component: cytoplasm
Molecular function: magnesium ion binding; ATP binding; shikimate kinase activity; 3-dehydroquinate synthase activity

References:
PMID 12381787